Type: peptide

Targets:
- GAL1 receptor [GALR1] (agonist; pKi 9.2; human; PMID 19199479)
- GAL2 receptor [GALR2] (agonist; pKi 7.8; human; PMID 19199479)

Ligand: Gal-B2-C8